Malonyl-CoA biosynthesis in Halorhodospira halophila (strain DSM 244 / SL1) (Ectothiorhodospira halophila (strain DSM 244 / SL1))

Class: Lipid metabolism

Sub-pathway: malonyl-CoA from acetyl-CoA
Step 1 of 1: Acetyl-coenzyme A carboxylase carboxyl transferase subunit alpha, gene accA (Hhal_1443), UniProt A1WWZ8, EC 2.1.3.15
  N(6)-carboxybiotinyl-L-lysyl-[protein] + acetyl-CoA = N(6)-biotinyl-L-lysyl-[protein] + malonyl-CoA [RHEA:54728]
  Location: Cytoplasm
  Evidence for the pathway: by sequence model
Step 1 of 1: Acetyl-coenzyme A carboxylase carboxyl transferase subunit beta, gene accD (Hhal_1802), UniProt A1WY04, EC 2.1.3.15
  N(6)-carboxybiotinyl-L-lysyl-[protein] + acetyl-CoA = N(6)-biotinyl-L-lysyl-[protein] + malonyl-CoA [RHEA:54728]
  Cofactors: Zn(2+)
  Location: Cytoplasm
  Evidence for the pathway: by sequence model
